Caption: The study design and hypothesis. (A) The design of identification of the candidate miRNA. (B) The potential regulatory pathway of miRNA-148a.
Paper: miRNA-148a Enhances the Treatment Response of Patients with Rectal Cancer to Chemoradiation and Promotes Apoptosis by Directly Targeting c-Met. Chun-Ming Huang, et al. Biomedicines. 2021 Oct;9(10):1371. PMC8533359, F1
Pathway figure: miRNA-148a Enhances the Treatment Response of Patients with Rectal Cancer to Chemoradiation and Promotes Apoptosis by Directly Targeting c-Met
